Candidate Homo sapiens genes, from OCR of the figure and alias matching: BNIP3L, CHMP4B, FYCO1, RRAGA, AN

Caption: Core role of autophagy dysfunction in cataract pathogenesis. This diagram systematically illustrates the crucial role of the autophagy pathway in regulating lens transparency and the molecular mechanisms underlying cataract formation due to its dysregulation. Autophagy maintains lens transparency through coordinated organelle clearance mediated by signals including JNK, PI3K/Akt, and key genes (CHMP4B/FYCO1/RRAGA). This process creates the organelle-free zone via removal of mitochondria, ER/Golgi, and nuclei. Impaired autophagy due to signaling defects, gene mutations, or hypoxia causes organelle retention and protein aggregation, leading to cataract formation (Brennan et al., 2023)
Paper: Autophagy in ocular diseases: from mechanisms to therapeutic potential. Qi Zhao, et al. Front Cell Dev Biol. 2026 Feb 24;14(NA). PMC12971983, F5
Pathway figure: Core role of autophagy dysfunction in cataract pathogenesis
